A KEGG ortholog group

[Functional classification]
* KEGG Orthology (KO) > Not Included in Pathway or Brite > Unclassified: signaling and cellular processes > Signaling proteins

Name of this ortholog: adipogenesis regulatory factor
KEGG ortholog K21408
Symbol: ADIRF

[Genes in model organisms]
* Homo sapiens (human): ADIRF
* Danio rerio (zebrafish): si:ch211-59p23.1

[References]
* Scott BJ et al. APM2 is a novel mediator of cisplatin resistance in a variety of cancer cell types regardless of p53 or MMR status. Int J Cancer 125:1193-204 (2009) PMID:19444912
